# Methixene hydrochloride (USAN)
KEGG drug D01871
Also called: Metixene hydrochloride (JAN); Methixene hydrochloride hydrete; Trest (TN)

## Properties
Formula: C20H23NS. HCl. H2O
Exact mass: 363.1424
Mol weight: 363.94

## Efficacy
Antiparkinsonian, Smooth muscle relaxant, Muscarinic acetylcholine receptor antagonist

## Pathways of the targets
Neuroactive ligand-receptor interaction (hsa04080)
Cholinergic synapse (hsa04725)

## Class
Neuropsychiatric agent
DG01491  Muscarinic cholinergic receptor antagonist
DG01745  Anticholinergic antiparkinson agent

## Classification
Anatomical Therapeutic Chemical (ATC) classification > N NERVOUS SYSTEM > N04 ANTI-PARKINSON DRUGS > N04A ANTICHOLINERGIC AGENTS > N04AA Tertiary amines > N04AA03 Metixene
Risk category of Japanese OTC drugs > Second-class OTC drugs > Inorganic and organic chemicals > Metixene
Drug groups > Neuropsychiatric agent > DG01491  Muscarinic cholinergic receptor antagonist > DG01745  Anticholinergic antiparkinson agent > DG00853  Metixene
Target-based classification of drugs > G Protein-coupled receptors > Rhodopsin family > Acetylcholine (muscarinic) > CHRM

## Comment
ATC code: N04AA03
Chemical structure group: DG00853

## Cross-references
CAS: 7081-40-5
PubChem: 7848933
LigandBox: D01871
